Automatic matches of the figure's words to Homo sapiens gene names (unchecked): SOX9, GSK3B, FBXW7

Caption: Schematic model of the FBW7-SOX9 pathway under basal conditions and after DNA damage. Under basal conditions, SOX9 protein stability is tightly controlled by a phosphorylation by GSK3β within the CPD motif located within the K2 domain of SOX9. Phosphorylated SOX9 is recognized by FBW7 that targets SOX9 for proteasomal degradation.
Paper: SOX9 is targeted for proteasomal degradation by the E3 ligase FBW7 in response to DNA damage. Xuehui Hong, et al. Nucleic Acids Res. 2016 Oct 14;44(18):8855-8869. PMC5062998, Figure 7
Pathway figure: Schematic model of the FBW7-SOX9 pathway under basal conditions and after DNA damage
